Reaction: (2E)-2-Hydroxypenta-2,4-dienoic acid <-> 2-Oxo-4-pentenoate (SABIO-RK)
MetaNetX Reaction: MNXR126514
MetaCyc Reaction: RXN-7282

Leptothrix cholodnii: 2-hydroxymuconate tautomerase (EC 5.3.2.6), Lcho_3339 (B1Y2E4).
  (2E)-2-Hydroxypenta-2,4-dienoic acid => 2-Oxo-4-pentenoate; recombinant; pH 7.3, 24 °C; concentration((2E)-2-Hydroxypenta-2,4-dienoic acid) 2e-05 to 0.00016 M, kcat/Km((2E)-2-Hydroxypenta-2,4-dienoic acid) 4800 ± 1200 M^-1 s^-1, concentration(unknown compound) 3.2e-06 M, Km((2E)-2-Hydroxypenta-2,4-dienoic acid) 0.00042 ± 8.9e-05 M, kcat 2 ± 0.3 s^-1
Pseudomonas putida: 2-hydroxymuconate tautomerase (EC 5.3.2.6), xylH (Q01468).
  (2E)-2-Hydroxypenta-2,4-dienoic acid => 2-Oxo-4-pentenoate; recombinant; pH 7.3, 24 °C; kcat 150 ± 16 s^-1, concentration(unknown compound) 5e-07 M, concentration((2E)-2-Hydroxypenta-2,4-dienoic acid) 2e-05 to 0.00016 M, kcat/Km((2E)-2-Hydroxypenta-2,4-dienoic acid) 4.3e+05 ± 8e+04 M^-1 s^-1, Km((2E)-2-Hydroxypenta-2,4-dienoic acid) 0.00035 ± 5e-05 M